Enzyme: PASK (PAS domain containing serine/threonine kinase)
Species: Homo sapiens
Database: iPTMnet

Substrates (phosphorylation sites) (5):
- EEF1A1 (eukaryotic translation elongation factor 1 alpha 1): T432 (neXtProt); T432 (UniProt); PMID 17595531
- GYS1 (glycogen synthase 1): S641 (neXtProt); PMID 16275910
- PASK (PAS domain containing serine/threonine kinase): T1161 (HPRD); T1165 (HPRD); S1149 (neXtProt); S1273 (neXtProt); S1277 (neXtProt); S1280 (neXtProt); S1287 (neXtProt); S1289 (neXtProt); T1161 (neXtProt); T1165 (neXtProt); T1161 (UniProt); T1165 (UniProt); PMID 11459942
- PDX1 (pancreatic and duodenal homeobox 1): T151 (neXtProt); PMID 17052199
- RPS6 (ribosomal protein S6): S235 (neXtProt); S236 (neXtProt); S235 (UniProt); S236 (UniProt); PMID 21418524, 17360704
